Mono-mac
Organism: Homo sapiens
Source: CellTypist, cell subtype

Members (9):
1. C1QC, HLA-DRA, HMOX1, KLRB1, KRT13, NKG7, SPRR3, TRBV11-3, TYROBP